1-hexanoyl-2-acyl-sn-glycero-3-phosphocholine (cpd37704) in ModelSEED biochemistry

formula C15H29NO8PR, charge 0; SMILES *C(=O)O[C@H](COC(=O)CCCCC)COP(=O)([O-])OCC[N+](C)(C)C

Synonyms: 1-caproyl-2-acyl-sn-glycero-3-phosphocholine

ChEBI 137403

Consumed in:
- H2O + 1-hexanoyl-2-acyl-sn-glycero-3-phosphocholine <=> H+ + Hexanoate + a 2-acyl-sn-glycero-3-phosphocholine (rxn53512)
- H2O + 1-hexanoyl-2-acyl-sn-glycero-3-phosphocholine <=> Carboxylic acid + 1-hexanoyl-sn-glycero-3-phosphocholine (rxn53513)